fcho2 (ZFIN:ZDB-GENE-050522-228)
GO-CAM causal activity model. Organism: Danio rerio.

Annotated activities:
- fcho2 acts causally upstream of or within chordate embryonic development [mutant phenotype: PMID 22484487]